# KCNH2
Organism: Homo sapiens

Complexes listed under this subunit:
- KCNE1-KCNH2 complex: KCNE1, KCNH2 [CORUM, ComplexPortal; PMID 14755292, 9230439]
- KCNE2-KCNH2 complex: KCNH2, KCNE2 [CORUM, ComplexPortal; PMID 10219239, 14755292]
- KCNH2 x4 [PDB; PDB:8iob, PDB:9chq, PDB:8zyn, PDB:8zyp, PDB:8zyq, PDB:8zyo, PDB:9chr, PDB:9chs]